Automatic matches of the figure's words to Homo sapiens gene names (unchecked): ERBB2, HGF, EGF, MIR1914, MTOR, PSD, JAK1, JAK2, STAT3, APC, PBX3, MAP3K2, PDCD4, CTNNB1

Caption: miRNAs play a pivotal role in maintaining the delicate balance between cell survival and death by modulating the activity of key pathways such as PI3K/AKT/mTOR, MAPK, TGF-β, Wnt/β-catenin, and JAK/STAT. Pro-apoptotic miRNAs (a): Some miRNAs act as pro-apoptotic regulators targeting anti-apoptotic genes in signaling pathways, promoting programmed cell death. Anti-apoptotic miRNAs (b): Conversely, certain miRNAs serve as anti-apoptotic regulators by targeting pro-apoptotic genes, inhibiting apoptosis and promoting cell survival. Abbreviations: CKIα—Casein Kinase I alpha; GSK-3β—Glycogen Synthase Kinase 3 beta; TCF—T Cell Factor; LEF—Lymphoid Enhancer-Binding Factor; PDCD4—Programmed Cell Death Protein 4; FADD—Fas-Associated protein with Death Domain; PHLDA1—Pleckstrin Homology-like Domain, Family A, Member 1; Smurf2—SMAD-specific E3 ubiquitin protein ligase 2; IRAK—Interleukin-1 Receptor-Associated Kinase; TAK1—Transforming growth factor Beta-Activated Kinase 1. This figure was sourced from BioRender
Paper: MicroRNAs in Hepatocellular Carcinoma Pathogenesis: Insights into Mechanisms and Therapeutic Opportunities. Khadijeh Mahboobnia, et al. Int J Mol Sci. 2024 Sep;25(17). PMC11395074, F3
Pathway figure: miRNAs play a pivotal role in maintaining the delicate balance between cell survival and death by modulating the activity of key pathways such as PI3K/AKT/mTOR, MAPK, TGFB, Wnt/Beta-catenin, and JAK/STAT
